Relations of Homo sapiens DGCR2 in Comparative Toxicogenomics Database, through Pathway Commons
Gene-to-gene relations here were derived automatically, often by joining two papers through a shared chemical. They need not mean that one gene acts on the other.

DGCR2 has its expression controlled by INS [PMID 28628672].
DGCR2 is affected by 2-methylcholine [PMID 21179406]; 3-isobutyl-1-methyl-7H-xanthine [PMID 28628672]; Aflatoxin B2 alpha [PMID 30157460]; N,N,N',N'-tetrakis(2-pyridylmethyl)ethylenediamine [PMID 12756304]; aflatoxin B1 [PMID 30157460]; atrazine [PMID 22378314, 25929836]; benzo[a]pyrene [PMID 27901495]; benzo[a]pyrene diol epoxide I [PMID 19150397]; benzo[e]pyrene [PMID 30157460]; bisphenol A [PMID 20170705, 25181051, 28628672]; bisphenol F [PMID 28628672]; cyclosporin A [PMID 25562108]; dexamethasone [PMID 28628672]; indometacin [PMID 28628672]; methapyrilene [PMID 30157460]; rotenone [PMID 29955902]; valproic acid [PMID 23179753].